A KEGG ortholog group

## Functional classification
* KEGG Orthology (KO) > Not Included in Pathway or Brite > Unclassified: genetic information processing > Translation

The ortholog described above: S1 RNA binding domain protein
KEGG ortholog K07571

## Genes in model organisms
* Bacillus subtilis subsp. subtilis 168: yabR

## Cross-references
* COG: COG1098

## References
* Asai K et al. The Bacillus subtilis yabQ gene is essential for formation of the spore cortex. Microbiology 147:919-27 (2001) doi:10.1099/00221287-147-4-919
* Levin PA and Losick R. Characterization of a cell division gene from Bacillus subtilis that is required for vegetative and sporulation septum formation. J Bacteriol 176:1451-9 (1994) PMID:8113187
